BLVRA (Homo sapiens): relations recorded in PhosphoSitePlus

BLVRA controls phosphorylation of PRKCB [PMID 17192257, 17227757, 17494752, 18452278, 18669648, 18691976 and 23 more].
BLVRA has its phosphorylation controlled by INSR [PMID 15870194]; MAPK3 [PMID 17639074, 18463290, 18669648, 20068231, 20736484, 22424773 and 9 more]; PRKCD [PMID 17639074, 18463290, 18669648, 19413330, 20068231, 20736484 and 12 more]; PRKCZ [PMID 17639074, 18463290, 18669648, 20068231, 20736484, 22424773 and 9 more].